Pathway: glyoxylate cycle
Organism: Bordetella bronchiseptica (strain ATCC BAA-588 / NCTC 13252 / RB50) (Alcaligenes bronchisepticus)

Class: Carbohydrate metabolism

Sub-pathway: (S)-malate from isocitrate
Step 2 of 2: Malate synthase G, gene glcB (BB0095), UniProt Q7WR61, EC 2.3.3.9
  glyoxylate + acetyl-CoA + H2O = (S)-malate + CoA + H(+) [RHEA:18181]
  Cofactors: Mg(2+)
  Location: Cytoplasm
  Function: Involved in the glycolate utilization. Catalyzes the condensation and subsequent hydrolysis of acetyl-coenzyme A (acetyl-CoA) and glyoxylate to form malate and CoA.
  Evidence for the pathway: by sequence model
